glycerol teichoic acid (n=25), unlinked, (cpd16074) in ModelSEED biochemistry

BiGG gtca1, gtca2, gtca3

Formed in:
- N-Acetyl-D-glucosamine + 25 CDPglycerol + UDP-N-acetyl-D-mannosamine <=> UDP + 25 CMP + 26 H+ + glycerol teichoic acid (n=25), unlinked, (rxn10888)
Consumed in:
- 2 glycerol teichoic acid (n=25), unlinked, + 2 glycerol teichoic acid (n=25), unlinked, unsubstituted + 2 glycerol teichoic acid (n=25), unlinked, D-ala substituted <=> Glucosyl Phosphoglycerol (SA) (rxn10861)